Riboflavin biosynthesis in Streptococcus pneumoniae (strain ATCC BAA-255 / R6)

Class: Cofactor biosynthesis

Sub-pathway: riboflavin from 2-hydroxy-3-oxobutyl phosphate and 5-amino-6-(D-ribitylamino)uracil
Step 1 of 2: 6,7-dimethyl-8-ribityllumazine synthase, gene ribH (spr0161), UniProt P66041, EC 2.5.1.78
  (2S)-2-hydroxy-3-oxobutyl phosphate + 5-amino-6-(D-ribitylamino)uracil = 6,7-dimethyl-8-(1-D-ribityl)lumazine + phosphate + 2 H2O + H(+) [RHEA:26152]
  Function: Catalyzes the formation of 6,7-dimethyl-8-ribityllumazine by condensation of 5-amino-6-(D-ribitylamino)uracil with 3,4-dihydroxy-2-butanone 4-phosphate. This is the penultimate step in the biosynthesis of riboflavin.
  Evidence for the pathway: by sequence model
